Category: Opioid receptors
Organism: Homo sapiens
Source: HGNC, mainclass

Members (4):
1. OPRD1, OPRK1, OPRL1, OPRM1